Data on one enzyme class from the literature (BRENDA)

Natural substrates and products:
- pyridoxine + NADP+ <=> pyridoxal + NADPH; Schizosaccharomyces pombe [Nakano 1999]
- pyridoxine + NADP+ <=> pyridoxal + NADPH (pyridoxine is identical with pyridoxol, equilibrium lies far to the side of pyridoxol); Saccharomyces cerevisiae [Holzer 1961]

Substrates and products:
- 2-nitrobenzaldehyde + NADPH -> 2-nitrobenzyl alcohol + NADP+; Schizosaccharomyces pombe [Nakano 1999]
- pyridoxine phosphate + NADP+ -> pyridoxal 5'-phosphate + NADPH; Saccharomyces cerevisiae [Holzer 1961]

Cofactors:
- NADP+; Schizosaccharomyces pombe [Nakano 1999]
- NADPH; Schizosaccharomyces pombe [Nakano 1999]

Metals and ions:
- ZnCl2 (0.1 mM: activation, 10 mM: inhibition); Saccharomyces cerevisiae [Holzer 1961]

Inhibitors (-):
- CoCl2; Saccharomyces cerevisiae [Holzer 1961]
- CuSO4; Saccharomyces cerevisiae [Holzer 1961]
- MnCl2; Saccharomyces cerevisiae [Holzer 1961]
- p-chloromercuriphenyl sulfonic acid; Saccharomyces cerevisiae [Holzer 1961]
- SO32-; Saccharomyces cerevisiae [Holzer 1961]
- ZnCl2 (0.1 mM: activation, 10 mM: inhibition); Saccharomyces cerevisiae [Holzer 1961]

KM:
- 0.002 mM for NADPH; Saccharomyces cerevisiae [Holzer 1961]
- 0.02 mM for NADP+; Saccharomyces cerevisiae [Holzer 1961]
- 0.096 mM for 2-nitrobenzaldehyde; Schizosaccharomyces pombe [Nakano 1999]
- 0.9 mM for pyridoxal; Schizosaccharomyces pombe [Nakano 1999]
- 1.6 mM for pyridoxal; Saccharomyces cerevisiae [Holzer 1961]
- 7 mM for pyridoxol; Saccharomyces cerevisiae [Holzer 1961]

Molecular weight:
- 41000 Da (gel filtration); Schizosaccharomyces pombe [Nakano 1999]

pH optimum:
- 6; Saccharomyces cerevisiae [Holzer 1961]
- 6.5-7.5 (for formation of pyridoxine); Schizosaccharomyces pombe [Nakano 1999]
- 7.5-8.5 (for formation of pyridoxal); Schizosaccharomyces pombe [Nakano 1999]

pH range:
- 5-8 (at pH 5.0 and 8.0 about 50% of activity maximum); Saccharomyces cerevisiae [Holzer 1961]

Stability:
- purified enzyme very unstable but can be stabilized by low concentrations of various detergents such as Tween 40; Schizosaccharomyces pombe [Nakano 1999]

Cloning:
- expression in Escherichia coli; Schizosaccharomyces pombe [Nakano 1999]

Enzyme: EC 1.1.1.65: pyridoxine 4-dehydrogenase.
Synonyms: dehydrogenase, pyridoxol 4-, PL reductase, PL-red, pyridoxin dehydrogenase, pyridoxine dehydrogenase, pyridoxol dehydrogenase
KEGG pathways: Microbial metabolism in diverse environments; Vitamin B6 metabolism
MetaCyc pathways: 4-amino-2-methyl-5-diphosphomethylpyrimidine biosynthesis II; pyridoxal 5'-phosphate salvage I; pyridoxal 5'-phosphate salvage II (plants)
Protein:
- Saccharomyces cerevisiae [Holzer 1961]
- plr1 (O14295); Schizosaccharomyces pombe [Nakano 1999]

References:
[Holzer 1961] Holzer, H.; Schneider, S. Purification and characterization of a TPN-dependent pyridoxol dehydrogenase from brewers yeast (1961), Biochim. Biophys. Acta, 48, 71-76.
[Nakano 1999] Nakano, M.; Morita, T.; Yamamoto, T.; Sano, H.; Ashiuchi, M.; Masui, R.; Kuramitsu, S.; Toshiharu, Y. Purification, molecular cloning, and catalytic activity of Schizosaccharomyces pombe pyridoxal reductase (1999), J. Biol. Chem., 274, 23185-23190.